Text mining of the figure suggests these Homo sapiens genes: IGF1, AKT2, AKT3, AKT1, FOXO6, FOXO1, FOXO3, FOXO4, TRIM54

Caption: A well-established pathway to skeletal muscle atrophy, involving MuRF1 and MAFbxWhen muscles are deprived of nutrients, external loading, or neural activity, or when muscles are exposed to excess glucocorticoids or advanced age, expression of the the E3 ubiquitin ligase genes, MuRF1 and MAFbx, increases. Increased transcription of MuRF1 and MAFbx is controlled, in part, by activation of Foxo transcription factors and the glucocorticoid receptor (GR). Increased expression of MuRF1 and MAFbx promotes muscle atrophy via biochemical mechanisms that are not yet well defined. In healthy young adult skeletal muscle, activity of Foxo transcription factors is inhibited by insulin/IGF-I/Akt signaling and a low level of glucocorticoids. Insulin/IGF-I signaling has dual roles in that it can inhibit muscle atrophy through inhibition of Foxo transcription factors and stimulate protein synthesis and skeletal muscle hypertrophy via Akt and mTORC1.
Paper: Skeletal Muscle Atrophy: Discovery of Mechanisms and Potential Therapies. Scott M. Ebert, et al. Physiology (Bethesda). 2019 Jul 1;34(4):232-239. PMC6863373, FIGURE 1
Pathway figure: Skeletal Muscle Atrophy: Discovery of Mechanisms and Potential Therapies
